MCRS1
Organism: Homo sapiens

Complexes listed under this subunit:
- MSP58-RINT1 complex: RINT1, MCRS1 [CORUM; PMID 27530925]
- DIPA-MCRS1 complex: CCDC85B, MCRS1 [CORUM, Compleat; PMID 17014843]